MNXR140244: nitrous-oxide reductase

Reaction: 2 H(+) (MNXM1) + 2 a reduced c-type cytochrome (MNXM731959) + nitrous oxide (MNXM738430) = 2 an oxidized c-type cytochrome (MNXM230) + N2 (MNXM51036) + H2O (WATER)
Mass and charge balanced.
Compounds:
- H(+) (MNXM1; mnx:PROTON), H, charge 1, SMILES [H+]
- a reduced c-type cytochrome (MNXM731959; metacycM:Cytochromes-C-Reduced), C34H32FeN4O4S2*2, charge -2, SMILES [*]SC(C)C1=C(C)C2=CC3=C(C(C)S[*])C(C)=C4C=C5C(C)=C(CCC(=O)[O-])C6=[N+]5[Fe-2]5(N7C(=CC1=[N+]25)C(C)=C(CCC(=O)[O-])C7=C6)N43
- nitrous oxide (MNXM738430; chebi:17045), N2O, charge 0, SMILES N#[N+][O-]
- an oxidized c-type cytochrome (MNXM230; metacycM:Cytochromes-C-Oxidized), C34H32FeN4O4S2*2, charge -1, SMILES [*]SC(C)C1=C(C)C2=CC3=C(C(C)S[*])C(C)=C4C=C5C(C)=C(CCC(=O)[O-])C6=[N+]5[Fe-]5(N7C(=CC1=[N+]25)C(C)=C(CCC(=O)[O-])C7=C6)N43
- N2 (MNXM51036; chebi:17997), N2, charge 0, SMILES N#N
- H2O (WATER; mnx:WATER), H2O, charge 0, SMILES [H]O[H]
EC numbers: 1.7.2.4 (nitrous-oxide reductase)

The same reaction in each source database:
- MetaCyc RXN-12130: 2 a reduced c-type cytochrome + nitrous oxide + 2 H+ => 2 an oxidized c-type cytochrome + H2O + N2
